Bacterial bioluminescence reactions pathway
Autonomous Bioluminescence
Systems: From Molecular
Mechanisms to Emerging Applications. Subhan Hadi Kusuma, et al. JACS Au. 2025 Oct 18;5(11). PMC12648314, F1

Bacterial bioluminescence reactions pathway. (A) Bacterial bioluminescence genes order of bioluminescent bacterial strains. (B) Overall bacterial bioluminescence reaction. (C) Catalytic mechanism and intermediates of bacterial bioluminescence reactions. (D) Fatty aldehyde reaction pathway of bacterial bioluminescence pathway

Candidate Homo sapiens genes, from OCR of the figure and alias matching: CEACAM5, CEACAM3, PSG2, FMN1, NDUFAB1, CPAT1, DECR1, ATP8A2, APRT, MFAP1, INHBA, SFRP1, FSTL1
